Relations of Homo sapiens 7,8-dihydrobiopterin in HumanCyc, through Pathway Commons
These relations were computed from reaction records, so a cited paper may support only one of the underlying steps.

7,8-dihydrobiopterin is produced from 6,7-dihydrobiopterin.